Cellulose (part 16 of 17)
Mus musculus, Comparative Toxicogenomics Database, MeSH D002482

- [perfluorooctane sulfonic acid co-treated with Cellulose] results in increased expression of TMEM258 mRNA (PMID 36331819)
- [perfluorooctane sulfonic acid co-treated with Cellulose] results in decreased expression of TMEM266 mRNA (PMID 36331819)
- [perfluorooctane sulfonic acid co-treated with Cellulose] results in increased expression of TMEM267 mRNA (PMID 36331819)
- [perfluorooctane sulfonic acid co-treated with Cellulose] results in decreased expression of TMEM268 mRNA (PMID 36331819)
- [perfluorooctane sulfonic acid co-treated with Cellulose] results in decreased expression of TMEM30A mRNA (PMID 36331819)
- [perfluorooctane sulfonic acid co-treated with Cellulose] results in decreased expression of TMEM39A mRNA (PMID 36331819)
- [perfluorooctane sulfonic acid co-treated with Cellulose] results in decreased expression of TMEM39B mRNA (PMID 36331819)
- [perfluorooctane sulfonic acid co-treated with Cellulose] results in increased expression of TMEM43 mRNA (PMID 36331819)
- [perfluorooctane sulfonic acid co-treated with Cellulose] results in increased expression of TMEM50A mRNA (PMID 36331819)
- [perfluorooctane sulfonic acid co-treated with Cellulose] results in increased expression of TMEM51 mRNA (PMID 36331819)
- [perfluorooctane sulfonic acid co-treated with Cellulose] results in increased expression of TMEM51OS1 mRNA (PMID 36331819)
- [perfluorooctane sulfonic acid co-treated with Cellulose] results in increased expression of TMEM60 mRNA (PMID 36331819)
- [perfluorooctane sulfonic acid co-treated with Cellulose] results in increased expression of TMEM62 mRNA (PMID 36331819)
- [perfluorooctane sulfonic acid co-treated with Cellulose] results in decreased expression of TMEM63A mRNA (PMID 36331819)
- [perfluorooctane sulfonic acid co-treated with Cellulose] results in decreased expression of TMEM63B mRNA (PMID 36331819)
- [perfluorooctane sulfonic acid co-treated with Cellulose] results in increased expression of TMEM65 mRNA (PMID 36331819)
- [perfluorooctane sulfonic acid co-treated with Cellulose] results in increased expression of TMEM74B mRNA (PMID 36331819)
- [perfluorooctane sulfonic acid co-treated with Cellulose] results in increased expression of TMEM88 mRNA (PMID 36331819)
- [perfluorooctane sulfonic acid co-treated with Cellulose] results in decreased expression of TMEM94 mRNA (PMID 36331819)
- [perfluorooctane sulfonic acid co-treated with Cellulose] results in increased expression of TMEM97 mRNA (PMID 36331819)
- [perfluorooctane sulfonic acid co-treated with Cellulose] results in increased expression of TMPRSS2 mRNA (PMID 36331819)
- [perfluorooctane sulfonic acid co-treated with Cellulose] results in increased expression of TMPRSS4 mRNA (PMID 36331819)
- [perfluorooctane sulfonic acid co-treated with Cellulose] results in decreased expression of TMPRSS6 mRNA (PMID 36331819)
- [perfluorooctane sulfonic acid co-treated with Cellulose] results in increased expression of TMPRSS7 mRNA (PMID 36331819)
- [perfluorooctane sulfonic acid co-treated with Cellulose] results in decreased expression of TMPRSS9 mRNA (PMID 36331819)
- [perfluorooctane sulfonic acid co-treated with Cellulose] results in increased expression of TMSB10 mRNA (PMID 36331819)
- [perfluorooctane sulfonic acid co-treated with Cellulose] results in increased expression of TMSB4X mRNA (PMID 36331819)
- [perfluorooctane sulfonic acid co-treated with Cellulose] results in increased expression of TMT1A mRNA (PMID 36331819)
- [perfluorooctane sulfonic acid co-treated with Cellulose] results in increased expression of TMT1B mRNA (PMID 36331819)
- [perfluorooctane sulfonic acid co-treated with Cellulose] results in decreased expression of TMUB1 mRNA (PMID 36331819)
- [perfluorooctane sulfonic acid co-treated with Cellulose] results in increased expression of TMX2 mRNA (PMID 36331819)
- [perfluorooctane sulfonic acid co-treated with Cellulose] results in decreased expression of TMX4 mRNA (PMID 36331819)
- [perfluorooctane sulfonic acid co-treated with Cellulose] results in decreased expression of TNFAIP1 mRNA (PMID 36331819)
- [perfluorooctane sulfonic acid co-treated with Cellulose] results in decreased expression of TNFAIP8L1 mRNA (PMID 36331819)
- [perfluorooctane sulfonic acid co-treated with Cellulose] results in increased expression of TNFRSF10B mRNA (PMID 36331819)
- [perfluorooctane sulfonic acid co-treated with Cellulose] results in increased expression of TNFRSF12A mRNA (PMID 36331819)
- [perfluorooctane sulfonic acid co-treated with Cellulose] results in increased expression of TNFRSF19 mRNA (PMID 36331819)
- [perfluorooctane sulfonic acid co-treated with Cellulose] results in increased expression of TNFRSF1A mRNA (PMID 36331819)
- [perfluorooctane sulfonic acid co-treated with Cellulose] results in decreased expression of TNFRSF1B mRNA (PMID 36331819)
- [perfluorooctane sulfonic acid co-treated with Cellulose] results in increased expression of TNFRSF22 mRNA (PMID 36331819)
- [perfluorooctane sulfonic acid co-treated with Cellulose] results in increased expression of TNFRSF23 mRNA (PMID 36331819)
- [perfluorooctane sulfonic acid co-treated with Cellulose] results in decreased expression of TNFSFM13 mRNA (PMID 36331819)
- [perfluorooctane sulfonic acid co-treated with Cellulose] results in increased expression of TNIP1 mRNA (PMID 36331819)
- [perfluorooctane sulfonic acid co-treated with Cellulose] results in decreased expression of TNKS2 mRNA (PMID 36331819)
- [perfluorooctane sulfonic acid co-treated with Cellulose] results in increased expression of TNNC1 mRNA (PMID 36331819)
- [perfluorooctane sulfonic acid co-treated with Cellulose] results in decreased expression of TNPO2 mRNA (PMID 36331819)
- [perfluorooctane sulfonic acid co-treated with Cellulose] results in decreased expression of TNPO3 mRNA (PMID 36331819)
- [perfluorooctane sulfonic acid co-treated with Cellulose] results in decreased expression of TNRC6A mRNA (PMID 36331819)
- [perfluorooctane sulfonic acid co-treated with Cellulose] results in decreased expression of TNRC6C mRNA (PMID 36331819)
- [perfluorooctane sulfonic acid co-treated with Cellulose] results in increased expression of TNXB mRNA (PMID 36331819)
- [perfluorooctane sulfonic acid co-treated with Cellulose] results in decreased expression of TOB1 mRNA (PMID 36331819)
- [perfluorooctane sulfonic acid co-treated with Cellulose] results in decreased expression of TOB2 mRNA (PMID 36331819)
- [perfluorooctane sulfonic acid co-treated with Cellulose] results in decreased expression of TOLLIP mRNA (PMID 36331819)
- [perfluorooctane sulfonic acid co-treated with Cellulose] results in decreased expression of TOM1L2 mRNA (PMID 36331819)
- [perfluorooctane sulfonic acid co-treated with Cellulose] results in increased expression of TOMM22 mRNA (PMID 36331819)
- [perfluorooctane sulfonic acid co-treated with Cellulose] results in increased expression of TOMM40 mRNA (PMID 36331819)
- [perfluorooctane sulfonic acid co-treated with Cellulose] results in decreased expression of TOMM40L mRNA (PMID 36331819)
- [perfluorooctane sulfonic acid co-treated with Cellulose] results in increased expression of TOMM5 mRNA (PMID 36331819)
- [perfluorooctane sulfonic acid co-treated with Cellulose] results in decreased expression of TOMM70A mRNA (PMID 36331819)
- [perfluorooctane sulfonic acid co-treated with Cellulose] results in decreased expression of TOP1 mRNA (PMID 36331819)
- [perfluorooctane sulfonic acid co-treated with Cellulose] results in increased expression of TOP1MT mRNA (PMID 36331819)
- [perfluorooctane sulfonic acid co-treated with Cellulose] results in increased expression of TOP2A mRNA (PMID 36331819)
- [perfluorooctane sulfonic acid co-treated with Cellulose] results in decreased expression of TOR1B mRNA (PMID 36331819)
- [perfluorooctane sulfonic acid co-treated with Cellulose] results in increased expression of TOR2A mRNA (PMID 36331819)
- [perfluorooctane sulfonic acid co-treated with Cellulose] results in decreased expression of TOR3A mRNA (PMID 36331819)
- [perfluorooctane sulfonic acid co-treated with Cellulose] results in decreased expression of TPBGL mRNA (PMID 36331819)
- [perfluorooctane sulfonic acid co-treated with Cellulose] results in decreased expression of TPCN1 mRNA (PMID 36331819)
- [perfluorooctane sulfonic acid co-treated with Cellulose] results in increased expression of TPCN2 mRNA (PMID 36331819)
- [perfluorooctane sulfonic acid co-treated with Cellulose] results in increased expression of TPD52 mRNA (PMID 36331819)
- [perfluorooctane sulfonic acid co-treated with Cellulose] results in increased expression of TPK1 mRNA (PMID 36331819)
- [perfluorooctane sulfonic acid co-treated with Cellulose] results in increased expression of TPM1 mRNA (PMID 36331819)
- [perfluorooctane sulfonic acid co-treated with Cellulose] results in increased expression of TPM2 mRNA (PMID 36331819)
- [perfluorooctane sulfonic acid co-treated with Cellulose] results in increased expression of TPMT mRNA (PMID 36331819)
- [perfluorooctane sulfonic acid co-treated with Cellulose] results in decreased expression of TPPP mRNA (PMID 36331819)
- [perfluorooctane sulfonic acid co-treated with Cellulose] results in decreased expression of TPPP3 mRNA (PMID 36331819)
- [perfluorooctane sulfonic acid co-treated with Cellulose] results in increased expression of TPR mRNA (PMID 36331819)
- [perfluorooctane sulfonic acid co-treated with Cellulose] results in increased expression of TPRA1 mRNA (PMID 36331819)
- [perfluorooctane sulfonic acid co-treated with Cellulose] results in increased expression of TPRN mRNA (PMID 36331819)
- [perfluorooctane sulfonic acid co-treated with Cellulose] results in increased expression of TPT1 mRNA (PMID 36331819)
- [perfluorooctane sulfonic acid co-treated with Cellulose] results in increased expression of TPT1-PS3 mRNA (PMID 36331819)
- [perfluorooctane sulfonic acid co-treated with Cellulose] results in decreased expression of TPTE mRNA (PMID 36331819)
- [perfluorooctane sulfonic acid co-treated with Cellulose] results in increased expression of TPX2 mRNA (PMID 36331819)
- [perfluorooctane sulfonic acid co-treated with Cellulose] results in decreased expression of TRA2B mRNA (PMID 36331819)
- [perfluorooctane sulfonic acid co-treated with Cellulose] results in increased expression of TRABD2B mRNA (PMID 36331819)
- [perfluorooctane sulfonic acid co-treated with Cellulose] results in decreased expression of TRAF2 mRNA (PMID 36331819)
- [perfluorooctane sulfonic acid co-treated with Cellulose] results in increased expression of TRAF3 mRNA (PMID 36331819)
- [perfluorooctane sulfonic acid co-treated with Cellulose] results in decreased expression of TRAF4 mRNA (PMID 36331819)
- [perfluorooctane sulfonic acid co-treated with Cellulose] results in increased expression of TRAFD1 mRNA (PMID 36331819)
- [perfluorooctane sulfonic acid co-treated with Cellulose] results in decreased expression of TRAK1 mRNA (PMID 36331819)
- [perfluorooctane sulfonic acid co-treated with Cellulose] results in decreased expression of TRAM2 mRNA (PMID 36331819)
- [perfluorooctane sulfonic acid co-treated with Cellulose] results in increased expression of TRAP1 mRNA (PMID 36331819)
- [perfluorooctane sulfonic acid co-treated with Cellulose] results in decreased expression of TRAPPC2 mRNA (PMID 36331819)
- [perfluorooctane sulfonic acid co-treated with Cellulose] results in increased expression of TRAPPC4 mRNA (PMID 36331819)
- [perfluorooctane sulfonic acid co-treated with Cellulose] results in increased expression of TRAPPC6A mRNA (PMID 36331819)
- [perfluorooctane sulfonic acid co-treated with Cellulose] results in increased expression of TREH mRNA (PMID 36331819)
- [perfluorooctane sulfonic acid co-treated with Cellulose] results in increased expression of TREM2 mRNA (PMID 36331819)
- [perfluorooctane sulfonic acid co-treated with Cellulose] results in increased expression of TREML4 mRNA (PMID 36331819)
- [perfluorooctane sulfonic acid co-treated with Cellulose] results in decreased expression of TRF mRNA (PMID 36331819)
- [perfluorooctane sulfonic acid co-treated with Cellulose] results in decreased expression of TRHDE mRNA (PMID 36331819)
- [perfluorooctane sulfonic acid co-treated with Cellulose] results in decreased expression of TRIB1 mRNA (PMID 36331819)
- [perfluorooctane sulfonic acid co-treated with Cellulose] results in increased expression of TRIB3 mRNA (PMID 36331819)
- [perfluorooctane sulfonic acid co-treated with Cellulose] results in increased expression of TRIM13 mRNA (PMID 36331819)
- [perfluorooctane sulfonic acid co-treated with Cellulose] results in increased expression of TRIM24 mRNA (PMID 36331819)
- [perfluorooctane sulfonic acid co-treated with Cellulose] results in decreased expression of TRIM25 mRNA (PMID 36331819)
- [perfluorooctane sulfonic acid co-treated with Cellulose] results in decreased expression of TRIM30D mRNA (PMID 36331819)
- [perfluorooctane sulfonic acid co-treated with Cellulose] results in decreased expression of TRIM34A mRNA (PMID 36331819)
- [perfluorooctane sulfonic acid co-treated with Cellulose] results in increased expression of TRIM37 mRNA (PMID 36331819)
- [perfluorooctane sulfonic acid co-treated with Cellulose] results in decreased expression of TRIM44 mRNA (PMID 36331819)
- [perfluorooctane sulfonic acid co-treated with Cellulose] results in increased expression of TRIM45 mRNA (PMID 36331819)
- [perfluorooctane sulfonic acid co-treated with Cellulose] results in decreased expression of TRIM56 mRNA (PMID 36331819)
- [perfluorooctane sulfonic acid co-treated with Cellulose] results in increased expression of TRIM59 mRNA (PMID 36331819)
- [perfluorooctane sulfonic acid co-treated with Cellulose] results in decreased expression of TRIM80 mRNA (PMID 36331819)
- [perfluorooctane sulfonic acid co-treated with Cellulose] results in increased expression of TRIOBP mRNA (PMID 36331819)
- [perfluorooctane sulfonic acid co-treated with Cellulose] results in decreased expression of TRIP12 mRNA (PMID 36331819)
- [perfluorooctane sulfonic acid co-treated with Cellulose] results in increased expression of TRMT2A mRNA (PMID 36331819)
- [perfluorooctane sulfonic acid co-treated with Cellulose] results in decreased expression of TRMT2B mRNA (PMID 36331819)
- [perfluorooctane sulfonic acid co-treated with Cellulose] results in increased expression of TRP53 mRNA (PMID 36331819)
- [perfluorooctane sulfonic acid co-treated with Cellulose] results in increased expression of TRP53I11 mRNA (PMID 36331819)
- [perfluorooctane sulfonic acid co-treated with Cellulose] results in decreased expression of TRP53INP2 mRNA (PMID 36331819)
- [perfluorooctane sulfonic acid co-treated with Cellulose] results in increased expression of TRPM4 mRNA (PMID 36331819)
- [perfluorooctane sulfonic acid co-treated with Cellulose] results in decreased expression of TRPM5 mRNA (PMID 36331819)
- [perfluorooctane sulfonic acid co-treated with Cellulose] results in decreased expression of TSC1 mRNA (PMID 36331819)
- [perfluorooctane sulfonic acid co-treated with Cellulose] results in decreased expression of TSC2 mRNA (PMID 36331819)
- [perfluorooctane sulfonic acid co-treated with Cellulose] results in decreased expression of TSC22D1 mRNA (PMID 36331819)
- [perfluorooctane sulfonic acid co-treated with Cellulose] results in decreased expression of TSC22D3 mRNA (PMID 36331819)
- [perfluorooctane sulfonic acid co-treated with Cellulose] results in increased expression of TSEN54 mRNA (PMID 36331819)
- [perfluorooctane sulfonic acid co-treated with Cellulose] results in increased expression of TSFM mRNA (PMID 36331819)
- [perfluorooctane sulfonic acid co-treated with Cellulose] results in increased expression of TSKU mRNA (PMID 36331819)
- [perfluorooctane sulfonic acid co-treated with Cellulose] results in decreased expression of TSN mRNA (PMID 36331819)
- [perfluorooctane sulfonic acid co-treated with Cellulose] results in decreased expression of TSPAN12 mRNA (PMID 36331819)
- [perfluorooctane sulfonic acid co-treated with Cellulose] results in increased expression of TSPAN15 mRNA (PMID 36331819)
- [perfluorooctane sulfonic acid co-treated with Cellulose] results in increased expression of TSPAN17 mRNA (PMID 36331819)
- [perfluorooctane sulfonic acid co-treated with Cellulose] results in increased expression of TSPAN3 mRNA (PMID 36331819)
- [perfluorooctane sulfonic acid co-treated with Cellulose] results in decreased expression of TSPAN31 mRNA (PMID 36331819)
- [perfluorooctane sulfonic acid co-treated with Cellulose] results in decreased expression of TSPAN33 mRNA (PMID 36331819)
- [perfluorooctane sulfonic acid co-treated with Cellulose] results in increased expression of TSPO mRNA (PMID 36331819)
- [perfluorooctane sulfonic acid co-treated with Cellulose] results in decreased expression of TSPYL4 mRNA (PMID 36331819)
- [perfluorooctane sulfonic acid co-treated with Cellulose] results in increased expression of TSR2 mRNA (PMID 36331819)
- [perfluorooctane sulfonic acid co-treated with Cellulose] results in decreased expression of TSSC4 mRNA (PMID 36331819)
- [perfluorooctane sulfonic acid co-treated with Cellulose] results in increased expression of TSSK4 mRNA (PMID 36331819)
- [perfluorooctane sulfonic acid co-treated with Cellulose] results in increased expression of TSTD1 mRNA (PMID 36331819)
- [perfluorooctane sulfonic acid co-treated with Cellulose] results in increased expression of TTC1 mRNA (PMID 36331819)
- [perfluorooctane sulfonic acid co-treated with Cellulose] results in decreased expression of TTC14 mRNA (PMID 36331819)
- [perfluorooctane sulfonic acid co-treated with Cellulose] results in decreased expression of TTC17 mRNA (PMID 36331819)
- [perfluorooctane sulfonic acid co-treated with Cellulose] results in increased expression of TTC27 mRNA (PMID 36331819)
- [perfluorooctane sulfonic acid co-treated with Cellulose] results in increased expression of TTC32 mRNA (PMID 36331819)
- [perfluorooctane sulfonic acid co-treated with Cellulose] results in increased expression of TTC39A mRNA (PMID 36331819)
- [perfluorooctane sulfonic acid co-treated with Cellulose] results in decreased expression of TTC39C mRNA (PMID 36331819)
- [perfluorooctane sulfonic acid co-treated with Cellulose] results in decreased expression of TTC7B mRNA (PMID 36331819)
- [perfluorooctane sulfonic acid co-treated with Cellulose] results in increased expression of TTK mRNA (PMID 36331819)
- [perfluorooctane sulfonic acid co-treated with Cellulose] results in increased expression of TTLL12 mRNA (PMID 36331819)
- [perfluorooctane sulfonic acid co-treated with Cellulose] results in decreased expression of TTLL4 mRNA (PMID 36331819)
- [perfluorooctane sulfonic acid co-treated with Cellulose] results in increased expression of TTLL7 mRNA (PMID 36331819)
- [perfluorooctane sulfonic acid co-treated with Cellulose] results in decreased expression of TTLL8 mRNA (PMID 36331819)
- [perfluorooctane sulfonic acid co-treated with Cellulose] results in decreased expression of TTPA mRNA (PMID 36331819)
- [perfluorooctane sulfonic acid co-treated with Cellulose] results in decreased expression of TTPAL mRNA (PMID 36331819)
- [perfluorooctane sulfonic acid co-treated with Cellulose] results in decreased expression of TTR mRNA (PMID 36331819)
- [perfluorooctane sulfonic acid co-treated with Cellulose] results in decreased expression of TTYH1 mRNA (PMID 36331819)
- [perfluorooctane sulfonic acid co-treated with Cellulose] results in increased expression of TUBA1B mRNA (PMID 36331819)
- [perfluorooctane sulfonic acid co-treated with Cellulose] results in increased expression of TUBA1C mRNA (PMID 36331819)
- [perfluorooctane sulfonic acid co-treated with Cellulose] results in increased expression of TUBA4A mRNA (PMID 36331819)
- [perfluorooctane sulfonic acid co-treated with Cellulose] results in increased expression of TUBB2A mRNA (PMID 36331819)
- [perfluorooctane sulfonic acid co-treated with Cellulose] results in increased expression of TUBB4B mRNA (PMID 36331819)
- [perfluorooctane sulfonic acid co-treated with Cellulose] results in increased expression of TUBB5 mRNA (PMID 36331819)
- [perfluorooctane sulfonic acid co-treated with Cellulose] results in increased expression of TUBB6 mRNA (PMID 36331819)
- [perfluorooctane sulfonic acid co-treated with Cellulose] results in increased expression of TUFM mRNA (PMID 36331819)
- [perfluorooctane sulfonic acid co-treated with Cellulose] results in decreased expression of TULP4 mRNA (PMID 36331819)
- [perfluorooctane sulfonic acid co-treated with Cellulose] results in decreased expression of TUT7 mRNA (PMID 36331819)
- [perfluorooctane sulfonic acid co-treated with Cellulose] results in decreased expression of TWSG1 mRNA (PMID 36331819)
- [perfluorooctane sulfonic acid co-treated with Cellulose] results in decreased expression of TXLNA mRNA (PMID 36331819)
- [perfluorooctane sulfonic acid co-treated with Cellulose] results in decreased expression of TXLNG mRNA (PMID 36331819)
- [perfluorooctane sulfonic acid co-treated with Cellulose] results in increased expression of TXN1 mRNA (PMID 36331819)
- [perfluorooctane sulfonic acid co-treated with Cellulose] results in increased expression of TXN2 mRNA (PMID 36331819)
- [perfluorooctane sulfonic acid co-treated with Cellulose] results in decreased expression of TXNDC15 mRNA (PMID 36331819)
- [perfluorooctane sulfonic acid co-treated with Cellulose] results in increased expression of TXNDC9 mRNA (PMID 36331819)
- [perfluorooctane sulfonic acid co-treated with Cellulose] results in increased expression of TXNL1 mRNA (PMID 36331819)
- [perfluorooctane sulfonic acid co-treated with Cellulose] results in increased expression of TXNRD1 mRNA (PMID 36331819)
- [perfluorooctane sulfonic acid co-treated with Cellulose] results in decreased expression of TYMP mRNA (PMID 36331819)
- [perfluorooctane sulfonic acid co-treated with Cellulose] results in increased expression of TYROBP mRNA (PMID 36331819)
- [perfluorooctane sulfonic acid co-treated with Cellulose] results in increased expression of TYSND1 mRNA (PMID 36331819)
- [perfluorooctane sulfonic acid co-treated with Cellulose] results in increased expression of TYW1 mRNA (PMID 36331819)
- [perfluorooctane sulfonic acid co-treated with Cellulose] results in increased expression of UAP1L1 mRNA (PMID 36331819)
- [perfluorooctane sulfonic acid co-treated with Cellulose] results in decreased expression of UBA1 mRNA (PMID 36331819)
- [perfluorooctane sulfonic acid co-treated with Cellulose] results in increased expression of UBB mRNA (PMID 36331819)
- [perfluorooctane sulfonic acid co-treated with Cellulose] results in increased expression of UBB-PS mRNA (PMID 36331819)
- [perfluorooctane sulfonic acid co-treated with Cellulose] results in increased expression of UBC mRNA (PMID 36331819)
- [perfluorooctane sulfonic acid co-treated with Cellulose] results in increased expression of UBD mRNA (PMID 36331819)
- [perfluorooctane sulfonic acid co-treated with Cellulose] results in increased expression of UBE2C mRNA (PMID 36331819)
- [perfluorooctane sulfonic acid co-treated with Cellulose] results in increased expression of UBE2D1 mRNA (PMID 36331819)
- [perfluorooctane sulfonic acid co-treated with Cellulose] results in decreased expression of UBE2D2A mRNA (PMID 36331819)
- [perfluorooctane sulfonic acid co-treated with Cellulose] results in decreased expression of UBE2D3 mRNA (PMID 36331819)
- [perfluorooctane sulfonic acid co-treated with Cellulose] results in decreased expression of UBE2E2 mRNA (PMID 36331819)
- [perfluorooctane sulfonic acid co-treated with Cellulose] results in decreased expression of UBE2E3 mRNA (PMID 36331819)
- [perfluorooctane sulfonic acid co-treated with Cellulose] results in increased expression of UBE2K mRNA (PMID 36331819)
- [perfluorooctane sulfonic acid co-treated with Cellulose] results in increased expression of UBE2L6 mRNA (PMID 36331819)
- [perfluorooctane sulfonic acid co-treated with Cellulose] results in increased expression of UBE2M mRNA (PMID 36331819)
- [perfluorooctane sulfonic acid co-treated with Cellulose] results in increased expression of UBE2Q2 mRNA (PMID 36331819)
- [perfluorooctane sulfonic acid co-treated with Cellulose] results in decreased expression of UBE2Z mRNA (PMID 36331819)
- [perfluorooctane sulfonic acid co-treated with Cellulose] results in decreased expression of UBE3C mRNA (PMID 36331819)
- [perfluorooctane sulfonic acid co-treated with Cellulose] results in decreased expression of UBE4A mRNA (PMID 36331819)
- [perfluorooctane sulfonic acid co-treated with Cellulose] results in increased expression of UBL4A mRNA (PMID 36331819)
- [perfluorooctane sulfonic acid co-treated with Cellulose] results in decreased expression of UBLCP1 mRNA (PMID 36331819)
- [perfluorooctane sulfonic acid co-treated with Cellulose] results in decreased expression of UBN1 mRNA (PMID 36331819)
- [perfluorooctane sulfonic acid co-treated with Cellulose] results in increased expression of UBQLN2 mRNA (PMID 36331819)
- [perfluorooctane sulfonic acid co-treated with Cellulose] results in decreased expression of UBR2 mRNA (PMID 36331819)
- [perfluorooctane sulfonic acid co-treated with Cellulose] results in decreased expression of UBR5 mRNA (PMID 36331819)
- [perfluorooctane sulfonic acid co-treated with Cellulose] results in increased expression of UBXN4 mRNA (PMID 36331819)
- [perfluorooctane sulfonic acid co-treated with Cellulose] results in increased expression of UBXN8 mRNA (PMID 36331819)
- [perfluorooctane sulfonic acid co-treated with Cellulose] results in increased expression of UCHL1 mRNA (PMID 36331819)
- [perfluorooctane sulfonic acid co-treated with Cellulose] results in increased expression of UCHL3 mRNA (PMID 36331819)
- [perfluorooctane sulfonic acid co-treated with Cellulose] results in decreased expression of UCK1 mRNA (PMID 36331819)
- [perfluorooctane sulfonic acid co-treated with Cellulose] results in increased expression of UCP2 mRNA (PMID 36331819)
- [perfluorooctane sulfonic acid co-treated with Cellulose] results in increased expression of UGDH mRNA (PMID 36331819)
- [perfluorooctane sulfonic acid co-treated with Cellulose] results in decreased expression of UGGT1 mRNA (PMID 36331819)
- [perfluorooctane sulfonic acid co-treated with Cellulose] results in increased expression of UGT1A1 mRNA (PMID 36331819)
- [perfluorooctane sulfonic acid co-treated with Cellulose] results in increased expression of UGT1A9 mRNA (PMID 36331819)
- [perfluorooctane sulfonic acid co-treated with Cellulose] results in decreased expression of UGT2A3 mRNA (PMID 36331819)
- [perfluorooctane sulfonic acid co-treated with Cellulose] results in decreased expression of UGT2B1 mRNA (PMID 36331819)
- [perfluorooctane sulfonic acid co-treated with Cellulose] results in increased expression of UGT2B34 mRNA (PMID 36331819)
- [perfluorooctane sulfonic acid co-treated with Cellulose] results in increased expression of UGT2B35 mRNA (PMID 36331819)
- [perfluorooctane sulfonic acid co-treated with Cellulose] results in increased expression of UGT2B36 mRNA (PMID 36331819)
- [perfluorooctane sulfonic acid co-treated with Cellulose] results in decreased expression of UGT2B37 mRNA (PMID 36331819)
- [perfluorooctane sulfonic acid co-treated with Cellulose] results in decreased expression of UGT2B38 mRNA (PMID 36331819)
- [perfluorooctane sulfonic acid co-treated with Cellulose] results in decreased expression of UGT3A1 mRNA (PMID 36331819)
- [perfluorooctane sulfonic acid co-treated with Cellulose] results in decreased expression of UGT3A2 mRNA (PMID 36331819)
- [perfluorooctane sulfonic acid co-treated with Cellulose] results in decreased expression of UHMK1 mRNA (PMID 36331819)
- [perfluorooctane sulfonic acid co-treated with Cellulose] results in decreased expression of UHRF2 mRNA (PMID 36331819)
- [perfluorooctane sulfonic acid co-treated with Cellulose] results in decreased expression of ULK1 mRNA (PMID 36331819)
- [perfluorooctane sulfonic acid co-treated with Cellulose] results in decreased expression of ULK2 mRNA (PMID 36331819)
- [perfluorooctane sulfonic acid co-treated with Cellulose] results in decreased expression of UMAD1 mRNA (PMID 36331819)
- [perfluorooctane sulfonic acid co-treated with Cellulose] results in increased expression of UMPS mRNA (PMID 36331819)
- [perfluorooctane sulfonic acid co-treated with Cellulose] results in increased expression of UNC119 mRNA (PMID 36331819)
- [perfluorooctane sulfonic acid co-treated with Cellulose] results in increased expression of UNC93A mRNA (PMID 36331819)
- [perfluorooctane sulfonic acid co-treated with Cellulose] results in increased expression of UNC93A2 mRNA (PMID 36331819)
- [perfluorooctane sulfonic acid co-treated with Cellulose] results in increased expression of UNC93B1 mRNA (PMID 36331819)
- [perfluorooctane sulfonic acid co-treated with Cellulose] results in decreased expression of UNG mRNA (PMID 36331819)
